Source: MetaCyc pathway diagram

Processes:
1. oleoyl-CoA + 2-oleoylglycerol => coenzyme A + 1,2-dioleoylglycerol
   catalysed by: YOR245C
2. H2O + 1-oleoyl-sn-glycerol => glycerol + H+ + oleate
   catalysed by: YKL094W [lipid droplet]; YMR210W
3. H2O + 2-oleoylglycerol => glycerol + oleate + H+
   catalysed by: YKL094W [lipid droplet]
4. CTP + 2-oleoylglycerol => 1-oleoyl-sn-glycerol 3-phosphate + H+ + CDP

Pathway name: monoacylglycerol metabolism (yeast)

Identifier: PWY-7420
